AIM46 (SGD:S000001242)
Organism: Saccharomyces cerevisiae S288C
Type: Gene Ontology causal activity model

Other statements:
- AIM46 (located in mitochondrion) [PMID 14576278]